Enzyme: 3-hydroxyanthranilate oxidase
EC 1.10.3.5
Class: Oxidoreductases > Acting on diphenols and related substances as donors > With oxygen as acceptor
Systematic name: 3-hydroxyanthranilate:oxygen oxidoreductase
Also called: 3-hydroxyanthranilic acid oxidase

Reaction:
- 3-hydroxyanthranilate + O2 = 6-imino-5-oxocyclohexa-1,3-dienecarboxylate + H2O2

Reactions in KEGG:
- 3-Hydroxyanthranilate + Oxygen <=> 6-Imino-5-oxocyclohexa-1,3-dienecarboxylate + Hydrogen peroxide (R02666)

Substrates:
- 3-hydroxyanthranilate; O2

Products:
- 6-imino-5-oxocyclohexa-1,3-dienecarboxylate; H2O2

History:
- EC 1.10.3.5 created 1972

References:
- MORGAN LR Jr et al. OXIDATION OF 3-HYDROXYANTHRANILIC ACID BY A SOLUBLE LIVER FRACTION FROM POIKILOTHERMIC VERTEBRATES. Biochim Biophys Acta 100:393-402 (1965) PMID:14347936
